farglitazar
Rattus norvegicus, Comparative Toxicogenomics Database, MeSH C422415

Farglitazar results in increased expression of mRNA:
- Aqp2, Atp1a1, Nr3c1, Pparg, Sgk1 (PMID 15475592)

Interactions in context:
- [farglitazar co-treated with Amiloride] results in increased expression of SCNN1A mRNA (PMID 15475592)
